Organism: Zea mays
Source: GreenCells
Tissue: seedling

Published markers (2):
- Zm00001d038226:  -; https://doi.org/10.1016/j.cell.2021.04.014
- Zm00001d044056:  -; https://doi.org/10.1016/j.cell.2021.04.014

Cell type: Subsidiary_cell, seedling
